Curated chemical-gene interactions, Comparative Toxicogenomics Database
Organism: Mus musculus

Interactions in context:
- the compound inhibits the reaction [Cadmium Chloride results in decreased activity of ALAD protein] (PMID 16000234)

Compound: Unithiol (MeSH D014494)
